COQ10A: pathway-derived functional interactions
Reactome functional interaction network. Organism: Homo sapiens.

- COQ10A acts on [activation, catalysis] COA1.
- COQ10A acts on [activation] MT-ND1, MT-ND2, MT-ND3, MT-ND4, MT-ND5, MT-ND6, NDUFA1, NDUFA10, NDUFA11, NDUFA12, NDUFA13, NDUFA2, NDUFA3, NDUFA5, NDUFA6, NDUFA7, NDUFA8, NDUFA9, NDUFAB1, NDUFB1, NDUFB10, NDUFB11, NDUFB2, NDUFB3, NDUFB4, NDUFB5, NDUFB6, NDUFB7, NDUFB8, NDUFB9, NDUFC1, NDUFC2, NDUFS1, NDUFS2, NDUFS3, NDUFS4, NDUFS5, NDUFS6, NDUFS7, NDUFS8, NDUFV1, NDUFV2, NDUFV3, TMEM186.
- COQ10A acts on [catalysis, same complex] COA3.
- COQ10A acts on [catalysis] CMC1, COX14, COX17, COX20, COX4I1, COX4I2, COX5A, COX6C, COX7B, COX7C, COX8A, COX8C, MT-CO1, MT-CO2, SMIM20, SURF1, TIMM21, TMEM177.
- COQ10A is functionally linked, without direction, to [same complex] COA5, COX11, COX15, COX16, COX19, SCO1, SCO2.